Organism: Danio rerio (Zebrafish) (Brachydanio rerio)

Member: Elongation factor G, mitochondrial, gene gfm1, UniProt Q08BB1, EC 3.6.5.-
  GTP + H2O => GDP + phosphate + H(+) [RHEA:19669]
  Location: Mitochondrion
  Function: Mitochondrial GTPase that catalyzes the GTP-dependent ribosomal translocation step during translation elongation. During this step, the ribosome changes from the pre-translocational (PRE) to the post-translocational (POST) state as the newly formed A-site-bound peptidyl-tRNA and P-site-bound deacylated tRNA move to the P and E sites, respectively. Catalyzes the coordinated movement of the two tRNA molecules, the mRNA and conformational changes in the ribosome. Does not mediate the disassembly of ribosomes from messenger RNA at the termination of mitochondrial protein biosynthesis.
  Evidence for the pathway: by sequence model
Member: Elongation factor Ts, mitochondrial, gene tsfm, UniProt A1A5Z3
  Location: Mitochondrion matrix
  Function: Associates with the EF-Tu.GDP complex and induces the exchange of GDP to GTP. It remains bound to the aminoacyl-tRNA.EF-Tu.GTP complex up to the GTP hydrolysis stage on the ribosome. Participates in mitochondrial translation (By similarity).
  Evidence for the pathway: by similarity

Pathway: polypeptide chain elongation (protein biosynthesis) in Danio rerio (Zebrafish) (Brachydanio rerio).
